Possible Homo sapiens genes, matched automatically to the figure's text: FOXP3, CXCR4, CCND1

Caption: FOXP3 in thyroid cancer: Oncogenic role of FOXP3 in thyroid cancer progression. FOXP3 primarily acts as an oncogene in thyroid cancer. It upregulates the expression of NF-κB, cyclin D1, and CXCR4, while downregulating PPARγ and caspase-3. In addition, FOXP3 stimulates TGF-β and IL-10 signaling pathways. A higher number of FOXP3-positive lymphocytes in tumor-involved lymph nodes, along with increased FOXP3 activity in thyroid cancer, contributes to tumor progression, resistance to radioiodine therapy and reduced overall survival. Tumor progression is characterized by enhanced cell proliferation and migration, suppression of apoptosis and increased invasiveness. Solid lines: Experimentally validated in thyroid cancer, dashed lines: inferred from non-thyroid tumor models
Paper: FOXP Transcription Factors in Thyroid Cancer: From Molecular Expression to Clinical Significance. Tijana Vasiljević, et al. Biomedicines. 2026 Jun;14(6). PMC13296543, F3
Pathway figure: FOXP3 in thyroid cancer: Oncogenic role of FOXP3 in thyroid cancer progression
